# CWF19-like protein 2
KEGG ortholog K24940
Symbol: CWF19L2

[Functional classification]
* KEGG Orthology (KO) > Brite Hierarchies > Protein families: genetic information processing > Spliceosome
* Spliceosome > Other splicing related proteins > Spliceosome associated proteins (SAPs) > Other SAPs

[Genes in model organisms]
* Homo sapiens (human): CWF19L2
* Mus musculus (house mouse): Cwf19l2
* Drosophila melanogaster (fruit fly): CG9213
* Caenorhabditis elegans (nematode): cwf-19L2
* Arabidopsis thaliana (thale cress): AT1G56290
* Rattus norvegicus (rat): Cwf19l2
* Danio rerio (zebrafish): cwf19l2
* Schizosaccharomyces pombe (fission yeast): cwf19
* Oryza sativa japonica (Japanese rice): 4334057

[References]
* Zhang X et al. Structures of the human spliceosomes before and after release of the ligated exon. Cell Res 29:274-285 (2019) PMID:30728453
* Ohi MD et al. Proteomics analysis reveals stable multiprotein complexes in both fission and budding yeasts containing Myb-related Cdc5p/Cef1p, novel pre-mRNA splicing factors, and snRNAs. Mol Cell Biol 22:2011-24 (2002) PMID:11884590
